Pathway: LPS lipid A biosynthesis
Organism: Shigella boydii serotype 18 (strain CDC 3083-94 / BS512)

Class: Bacterial outer membrane biogenesis

Member: Bifunctional protein GlmU, gene glmU (SbBS512_E4191), UniProt B2TUP5, EC 2.7.7.23, 2.3.1.157
  alpha-D-glucosamine 1-phosphate + acetyl-CoA = N-acetyl-alpha-D-glucosamine 1-phosphate + CoA + H(+) [RHEA:13725]
  N-acetyl-alpha-D-glucosamine 1-phosphate + UTP + H(+) = UDP-N-acetyl-alpha-D-glucosamine + diphosphate [RHEA:13509]
  Cofactors: Mg(2+)
  Location: Cytoplasm
  Evidence for the pathway: by sequence model
